A KEGG ortholog group

[Functional classification]
* KEGG Orthology (KO) > Not Included in Pathway or Brite > Unclassified: genetic information processing > Viral proteins

This ortholog is Enterococcus phage recombination exonuclease.
KEGG ortholog K27466
